Organism: Homo sapiens

Receptors in cell-cell communication lists:
1. CD300LF (CMRF35-like molecule 1): listed by CellTalkDB, Cellinker (via LIANA), LIANA consensus; PMID 15549731
2. CLEC12A (C-type lectin domain family 12 member A): listed by CellTalkDB, LIANA consensus; PMID 28606940
3. EGFR (Epidermal growth factor receptor): listed by Cellinker (via LIANA), LIANA consensus
4. FCRL4 (Fc receptor-like protein 4): listed by CellTalkDB, LIANA consensus; PMID 21908428

Ligand: PTPN6
Protein name: Tyrosine-protein phosphatase non-receptor type 6